CUL2
Organism: Homo sapiens
Identifier: Q13617
Protein name: Cullin-2

Regulation collected from pathway and interaction resources:
1. NEDD8 (Ubiquitin-like protein NEDD8) activates CUL2 [HINT, HPRD, InnateDB, SPIKE; PMID 31444342, 38670995, 16620772, 21145461, 11696557, 15688063]
2. NAE1+UBA3 complex activates CUL2 [SIGNOR; PMID 25504797]
3. UBE2M (NEDD8-conjugating enzyme Ubc12) activates CUL2 [SPIKE; PMID 17439941]
4. FOXP3 (Forkhead box protein P3) regulates transcription of CUL2 [HTRIdb; PMID 20554955]
5. hsa-miR-154 targets the mRNA of CUL2 [miRTarBase; PMID 32742484]
6. hsa-miR-424-5p targets the mRNA of CUL2 [miRTarBase; PMID 20972335]
7. hsa-miR-574-3p targets the mRNA of CUL2 [miRTarBase; PMID 22683180]
8. Binding partners, no direction known: CAND1 [HINT, HPRD, InnateDB, IntAct, SPIKE; PMID 12504026, 12609982, 21778237, 17145710]; COMMD1 [HINT, HPRD, IntAct, SPIKE; PMID 17183367, 19339690, 21778237, 23563313]; COPS5 [HINT, InnateDB; PMID 19615732, 22956996, 31444342, 36037385, 36805027, 21145461]; COPS6 [HINT, InnateDB; PMID 19615732, 31444342, 33961781, 21145461]; DCUN1D1 [HINT, InnateDB; PMID 18826954, 19617556, 23201271, 28581483, 21145461]; ELOC [HINT, HPRD, IntAct, Lit-BM-17, MPPI, SPIKE; PMID 10449727, 11384984, 15601820, 17183367, 19327355, 19339690, 23563313, 25661653, 26735018, 28591624, 29991678, 31444342, 34700328, 37844242, 38326650, 38360992, 38382526, 38670995, 9122164, 9447969, 15966899, 21145461, 24076655]; FEM1B [HINT, InnateDB; PMID 15601820, 33961781, 38360992, 38670995]; KLHDC10 [HINT, SPIKE; PMID 20562859, 33961781]; KLHDC3 [HINT, IntAct; PMID 21145461, 33961781]; LRR1 [HINT, InnateDB; PMID 15601820, 33961781, 34700328]; LRRC14 [HINT, IntAct; PMID 21145461, 33961781]; RBX1 [BioGRID, HINT, HuRI, IntAct, Lit-BM-17, SPIKE; PMID 25540389, 28591624, 10230407, 10579999, 15601820, 17132228, 17183367, 19250909, 19327355, 21778237, 21822215, 29547696, 29958295, 31444342, 33961781, 34700328, 37844242, 38326650, 38360992, 38382526, 38670995, 32296183, 11861641, 12149480, 12481031, 15448697, 22405651]; RNF7 [HINT, HPRD, Lit-BM-17, SPIKE; PMID 10230407, 19250909, 16189514]; SH3GLB1 [SPIKE; PMID 20562859]; UBXN7 [HINT, IntAct; PMID 18775313, 22466964]; VHL [BioGRID, HINT, HPRD, InnateDB, IntAct, Lit-BM-17, MPPI, SPIKE; PMID 10318914, 11779168, 10421634, 10449727, 11384984, 15601820, 17353931, 17439941, 18323857, 25661653, 28591624, 31444342, 33961781, 38382526, 9122164, 9447969, 9751722, 10587522, 10823831, 11024059, 11865071, 12048197, 12604794, 15060148, 15611064, 15966899, 16261165, 16503656, 16611863, 17132228, 17339318, 18173839, 18187417, 19030229, 20049704, 21145461, 21685897, 21942715, 22086907, 22234250, 22286099, 23401859, 24469044, 26735018, 26743088, 26751167, 26846855, 27697924, 17145710]; ZER1 [HPRD, SPIKE; PMID 17304241]; ZYG11B [HINT, HPRD, IntAct, SPIKE; PMID 17304241, 33961781]

Intercellular roles and location: intracellular